Transcription termination/antitermination protein NusA (nusA, UniProt P0AFF6)

Organism: Escherichia coli K-12

Function
Participates in both transcription termination and antitermination. Involved in a variety of cellular and viral termination and antitermination processes, such as Rho-dependent transcriptional termination, intrinsic termination, and phage lambda N-mediated transcriptional antitermination. Also important for coordinating the cellular responses to DNA damage by coupling the processes of nucleotide excision repair and translesion synthesis to transcription.

Reactions it takes part in
Transcription termination/antitermination protein NusA => Transcription termination/antitermination protein NusA